Altered, Protein Production
Key event 1240, AOP-Wiki

Level of organisation: Cellular
Cell type: eukaryotic cell
Component: process translation (GO:0006412), object protein (PR:000000001), action abnormal
Upstream events: Altered, Gene Expression
Downstream events: Increase, Oxidative Stress; Increased, Proliferation (Endothelial cells); Decreased, Apoptosis (Epithelial Cells); Increased, Motility

Part of:
- Estrogen receptor activation leading to breast cancer (AOP 200, as key event)